MNXR130233: pancreatic ribonuclease

Reaction: cytidine + 3'-CMP = Cytidine monophosphate-cytidine + H2O
Not balanced or not checked.
Compounds:
- cytidine (MNXM1363925; chebi:17562), C9H13N3O5, charge 0, SMILES NC1=NC(=O)N([C@@H]2O[C@H](CO)[C@@H](O)[C@H]2O)C=C1
- 3'-CMP (MNXM2182; chebi:60875), C9H12N3O8P, charge -2, SMILES NC1=NC(=O)N([C@@H]2O[C@H](CO)[C@@H](OP(=O)([O-])[O-])[C@H]2O)C=C1
- Cytidine monophosphate-cytidine (MNXM167503; sabiorkM:26167)
- H2O (WATER; mnx:WATER), H2O, charge 0, SMILES [H]O[H]
EC numbers: 4.6.1.18 (pancreatic ribonuclease)

The same reaction in each source database:
- SABIO-RK 11045: H2O + Cytidine monophosphate-cytidine = Cytidine + Cytidine 3'-phosphate
